Gene cluster studied by experiment.
Organism: Streptococcus pneumoniae
Genome: AE007317.1, 1679660-1689931
Loci: spr1708-spr1715
Evidence: RT-PCR, sugar utilization assay
PMID: 10613841

Genes in order:

spr1708, 1-1194 (-): transporter, TC 9.B.67.1.2
spr1709 (gtfA), 1332-2774 (-): CAZyme, GH13_18
spr1710 (msmG), 3132-3965 (-): transporter, TC 3.A.1.1.28
spr1711 (msmF), 3979-4869 (-): transporter, TC 3.A.1.1.28
spr1712 (msmE), 4859-6118 (-): transporter, TC 3.A.1.1.28
spr1713 (aga), 6210-8372 (-): CAZyme, GH36
spr1714 (msmR), 8480-9340 (+): transcription factor, HTH_AraC,HTH_AraC,DBD-SUPERFAMILY + 0036286,DBD-SUPERFAMILY + 0035607
spr1715 (birA), 9337-10272 (+): transcription factor, HTH_11,DBD-SUPERFAMILY + 0039384

This is raffinose degradation locus of Streptococcus pneumoniae (PUL0486).